MNXR159276: 2-lysophosphatidylcholine O-acyl transferase (18:2(9Z,12Z)/20:5(5Z,8Z,11Z,14Z,17Z))

Reaction: 1-18:2(9Z,12Z)-2-lysophosphatidylcholine + (5Z,8Z,11Z,14Z,17Z)-eicosapentaenoyl-CoA = Phosphatidylcholine(18:2(9Z,12Z)/20:5(5Z,8Z,11Z,14Z,17Z)) + CoA
Not balanced or not checked.

The same reaction in each source database:
- BiGG LPCAT_LNA_EPA_sn2_c (2-lysophosphatidylcholine O-acyl transferase (18:2(9Z,12Z)/20:5(5Z,8Z,11Z,14Z,17Z))): Coenzyme A + Phosphatidylcholine(18:2(9Z,12Z)/20:5(5Z,8Z,11Z,14Z,17Z)) = Timnodonyl coenzyme A + 1-18:2(9Z,12Z)-2-lysophosphatidylcholine
